FGFR4: pathway-derived functional interactions
Reactome functional interaction network. Organism: Homo sapiens.

FGFR4 acts on [activation, catalysis] HRAS, KRAS, NRAS.
FGFR4 acts on [catalysis, same complex, shared input] RPS27A, UBA52, UBB, UBC.
FGFR4 acts on [catalysis] AKT1, AKT2, AKT3, PRKCE, PRKCG, PRKCI, PRKCQ.
FGFR4 acts on and is acted on by [catalysis, same complex, shared input] FGF1, FGF16, FGF17, FGF18, FGF19, FGF2, FGF20, FGF23, FGF4, FGF6, FGF8, FGF9, FRS2, KLB.
FGFR4 inhibits (-) [inhibition] SPRY2.
FGFR4 is acted on by [activation] IL1RAP, IL1RL1, IL33, IRAK1, IRAK4, MYD88, TRAF6.
FGFR4 is acted on by [catalysis] FGF13, MAPK1, MAPK3.
FGFR4 is functionally linked, without direction, to [same complex, shared input] CBL, FRS3, GAB1, GRB2, PIK3CA, PIK3CB, PIK3R1, PLCG1, PTPN11, RASA1, SHC1, SHC3, SOS1, SOS2.
FGFR4 is functionally linked, without direction, to [same complex] PIK3R2.